Pathway figure: Signaling in pterygium
Paper: Distinct gene subsets in pterygia formation and recurrence: dissecting complex biological phenomenon using genome wide expression data. Louis Tong, et al. BMC Med Genomics. 2009;2:14-14. PMC2670830, Figure 4
Candidate Homo sapiens genes, from OCR of the figure and alias matching: MITF, APOE, CSTA, NFIC, BTG2, USF1, TAGLN, JUN, FOS, IGFBP3, EGR1, SP3, TGM2, SPARC

Caption: Signaling in pterygium. Schematic representation of potential signaling pathways involved in primary pterygium. These pathways could be affected in conjunctival epithelial cells, fibroblasts or vascular endothelial cells. Pathways were identified by incorporating the microarray results (genes which were differentially expressed between normal conjunctival and pterygium tissue) into Pathway Studio. Green symbols represent down-regulation, whereas red symbols represent up-regulation of genes. Solid lines represent positive regulation, thin arrow with a cross line represent inhibition. Purple symbols represent intermediate molecules in the potential pathways that may have altered function, for example, CDKN1A or p21 (Cip) may have reduced function due to down-regulated egr1 transcription factor. GP75: Tyrosinase-related protein 1, CSTA: cystatin A, TAGLN: transgelin, GJA1: Gap junction protein α-1 or Connexin-43, ABCA1: ATP binding cassette subfamily A1 protein, CEL: carboxyl ester lipase, DUSP1: dual specificity phosphatase I, PMAIP1: phorbol-12-myristate-13-acetate-induced protein 1, BTG2: B cell translocation gene 2, CYP26A1: cytochrome P450 family 26 A1 isoform, NR4A1 and 4A2: nuclear receptors 4A1 and 2, SPARC: secreted protein acidic rich in cysteine, TGM-2: transglutaminase 2, TFPI-2: Tissue factor pathway inhibitor 2 and IGFBP3: insulin-like growth factor binding protein 3. Green symbols within the nucleus represent transcription factors genes that were depressed, probably due to the upstream stress signaling such as those related to ultraviolet light (not shown). Due to quenching effect, there may be an increased in the transcriptional promoter activity of other transcription factors such as SP1, CEBP and SP3 (open symbols).
